Possible Homo sapiens genes, matched automatically to the figure's text: DHH, SHH, IHH, SMO, PTCH1

Caption: Hh–Gli signalling in myofibroblasts. The canonical Hh pathway is characterized by binding of one of the three ligands desert hedgehog (Dhh), Indian hedgehog (Ihh) or sonic hedgehog (Shh) to the receptor Ptch1, which discontinues its tonic inhibition on the transmembrane protein smoothened (Smo) upon ligand binding. Smo then activates the transcriptional activators of Hh signalling, the so‐called Gli proteins, which will transfer to the nucleus and activate expression of Hh target genes, promoting expansion of myofibroblasts and fibrosis. Non‐canonical Hh signalling can activate Gli proteins directly and independently of the Hh ligands Ptch1 and Smo.
Paper: Understanding deregulated cellular and molecular dynamics in the haematopoietic stem cell niche to develop novel therapeutics for bone marrow fibrosis. Hélène FE Gleitz, et al. J Pathol. 2018 Jun;245(2):138-146. PMC5969225, F3
Pathway figure: Hh–Gli signalling in myofibroblasts
